EC 2.1.1.172: 16S rRNA (guanine(1207)-N(2))-methyltransferase

Other names: m(2)G1207 methyltransferase
Class: Transferases (EC 2.-.-.-) > Transferring one-carbon groups (EC 2.1.-.-) > Methyltransferases (EC 2.1.1.-)
Reaction catalysed:
- guanosine(1207) in 16S rRNA + S-adenosyl-L-methionine = N(2)-methylguanosine(1207) in 16S rRNA + S-adenosyl-L-homocysteine + H(+)
Rhea reactions: guanosine(1207) in 16S rRNA + S-adenosyl-L-methionine = N(2)-methylguanosine(1207) in 16S rRNA + S-adenosyl-L-homocysteine + H(+) (RHEA:42736)
Comments:
- The enzyme reacts well with 30S subunits reconstituted from 16S RNA transcripts and 30S proteins but is almost inactive with the corresponding free RNA.
- The enzyme specifically methylates guanine(1207) at N(2) in 16S rRNA.
- Formerly EC 2.1.1.52.
Cofactors recorded on its proteins: Mg(2+) (1)

Swiss-Prot proteins (140 in 140 organisms):
- Acinetobacter baumannii (strain AB307-0294): rsmC (B7GWT8)
- Acinetobacter baumannii (strain ACICU): rsmC (B2HYF8)
- Acinetobacter baumannii (strain ATCC 17978 / DSM 105126 / CIP 53.77 / LMG 1025 / NCDC KC755 / 5377): rsmC (A3M8J9)
- Acinetobacter baumannii (strain AYE): rsmC (B0V4Z1)
- Acinetobacter baumannii (strain SDF): rsmC (B0VRJ4)
- Acinetobacter baylyi (strain ATCC 33305 / BD413 / ADP1): rsmC (Q6FE96)
- Actinobacillus pleuropneumoniae serotype 3 (strain JL03): rsmC (B0BU33)
- Actinobacillus pleuropneumoniae serotype 5b (strain L20): rsmC (A3N3U3)
- Actinobacillus pleuropneumoniae serotype 7 (strain AP76): rsmC (B3GZF1)
- Actinobacillus succinogenes (strain ATCC 55618 / DSM 22257 / CCUG 43843 / 130Z): rsmC (A6VMV4)
- Aeromonas hydrophila subsp. hydrophila (strain ATCC 7966 / DSM 30187 / BCRC 13018 / CCUG 14551 / JCM 1027 / KCTC 2358 / NCIMB 9240 / NCTC 8049): rsmC (A0KPP9)
- Aeromonas salmonicida (strain A449): rsmC (A4SIE3)
- Alcanivorax borkumensis (strain ATCC 700651 / DSM 11573 / NCIMB 13689 / SK2): rsmC (Q0VP64)
- Aliivibrio fischeri (strain ATCC 700601 / ES114) (Vibrio fischeri): rsmC (Q5E2W4)
- Aliivibrio fischeri (strain MJ11) (Vibrio fischeri): rsmC (B5FAM0)
- Aliivibrio salmonicida (strain LFI1238) (Vibrio salmonicida (strain LFI1238)): rsmC (B6EL06)
- Alteromonas mediterranea (strain DSM 17117 / CIP 110805 / LMG 28347 / Deep ecotype): rsmC (B4S2L3)
- Buchnera aphidicola subsp. Acyrthosiphon pisum (strain APS) (Acyrthosiphon pisum symbiotic bacterium): rsmC (P57413)
- Buchnera aphidicola subsp. Baizongia pistaciae (strain Bp): rsmC (Q89AI2)
- Buchnera aphidicola subsp. Cinara cedri (strain Cc): rsmC (Q057M1)
- Buchnera aphidicola subsp. Schizaphis graminum (strain Sg): rsmC (Q8K9L5)
- Chromohalobacter israelensis (strain ATCC BAA-138 / DSM 3043 / CIP 106854 / NCIMB 13768 / 1H11) (Chromohalobacter salexigens): rsmC (Q1QUF2)
- Citrobacter koseri (strain ATCC BAA-895 / CDC 4225-83 / SGSC4696): rsmC (A8ALZ1)
- Colwellia psychrerythraea (strain 34H / ATCC BAA-681) (Vibrio psychroerythus): rsmC (Q47VN0)
- Cronobacter sakazakii (strain ATCC BAA-894) (Enterobacter sakazakii): rsmC (A7MGA7)
- Ectopseudomonas mendocina (strain ymp) (Pseudomonas mendocina): rsmC (A4XYJ7)
- Enterobacter sp. (strain 638): rsmC (A4W687)
- Erwinia tasmaniensis (strain DSM 17950 / CFBP 7177 / CIP 109463 / NCPPB 4357 / Et1/99): rsmC (B2VH94)
- Escherichia coli (strain 55989 / EAEC): rsmC (B7LEL6)
- Escherichia coli (strain ATCC 8739 / DSM 1576 / NBRC 3972 / NCIMB 8545 / WDCM 00012 / Crooks): rsmC (B1IS49)
- Escherichia coli (strain K12 / DH10B): rsmC (B1XFI0)
- Escherichia coli (strain K12): rsmC (P39406)
- Escherichia coli (strain SE11): rsmC (B6I2Q2)
- Escherichia coli (strain SMS-3-5 / SECEC): rsmC (B1LEH4)
- Escherichia coli (strain UTI89 / UPEC): rsmC (Q1R2D5)
- Escherichia coli O139:H28 (strain E24377A / ETEC): rsmC (A7ZVR0)
- Escherichia coli O157:H7: rsmC (Q8X510)
- Escherichia coli O157:H7 (strain EC4115 / EHEC): rsmC (B5Z4Q2)
- Escherichia coli O17:K52:H18 (strain UMN026 / ExPEC): rsmC (B7NH38)
- Escherichia coli O1:K1 / APEC: rsmC (A1AJP2)
- Escherichia coli O45:K1 (strain S88 / ExPEC): rsmC (B7MNC1)
- Escherichia coli O6:H1 (strain CFT073 / ATCC 700928 / UPEC): rsmC (Q8FA64)
- Escherichia coli O6:K15:H31 (strain 536 / UPEC): rsmC (Q0T8U3)
- Escherichia coli O7:K1 (strain IAI39 / ExPEC): rsmC (B7NVD9)
- Escherichia coli O8 (strain IAI1): rsmC (B7LXT2)
- Escherichia coli O81 (strain ED1a): rsmC (B7MTB6)
- Escherichia coli O9:H4 (strain HS): rsmC (A8A899)
- Escherichia fergusonii (strain ATCC 35469 / DSM 13698 / CCUG 18766 / IAM 14443 / JCM 21226 / LMG 7866 / NBRC 102419 / NCTC 12128 / CDC 0568-73): rsmC (B7LNK6)
- Haemophilus ducreyi (strain 35000HP / ATCC 700724): rsmC (Q7VP87)
- Haemophilus influenzae (strain 86-028NP): rsmC (Q4QPN2)
- Haemophilus influenzae (strain ATCC 51907 / DSM 11121 / KW20 / Rd): rsmC (P44453)
- Haemophilus influenzae (strain PittEE): rsmC (A5UBC5)
- Haemophilus influenzae (strain PittGG): rsmC (A5UFI6)
- Hahella chejuensis (strain KCTC 2396): rsmC (Q2SJX3)
- Hamiltonella defensa subsp. Acyrthosiphon pisum (strain 5AT): rsmC (C4K8X0)
- Idiomarina loihiensis (strain ATCC BAA-735 / DSM 15497 / L2-TR): rsmC (Q5R049)
- Klebsiella pneumoniae subsp. pneumoniae (strain ATCC 700721 / MGH 78578): rsmC (A6THY6)
- Klebsiella variicola (strain 342) (Klebsiella pneumoniae): rsmC (B5Y286)
- Mannheimia succiniciproducens (strain KCTC 0769BP / MBEL55E): rsmC (Q65S65)
- Marinobacter nauticus (strain ATCC 700491 / DSM 11845 / VT8) (Marinobacter aquaeolei): rsmC (A1U204)
- Marinomonas sp. (strain MWYL1): rsmC (A6VRG3)
- Pasteurella multocida (strain Pm70): rsmC (Q9CM79)
- Pectobacterium atrosepticum (strain SCRI 1043 / ATCC BAA-672) (Erwinia carotovora subsp. atroseptica): rsmC (Q6D984)
- Photobacterium profundum (strain SS9): rsmC (Q6LUS5)
- Photorhabdus laumondii subsp. laumondii (strain DSM 15139 / CIP 105565 / TT01) (Photorhabdus luminescens subsp. laumondii): rsmC (Q7MZN0)
- Proteus mirabilis (strain HI4320): rsmC (B4EWW4)
- Pseudoalteromonas atlantica (strain T6c / ATCC BAA-1087): rsmC (Q15ZS7)
- Pseudoalteromonas translucida (strain TAC 125): rsmC (Q3ILJ2)
- Pseudomonas aeruginosa (strain ATCC 15692 / DSM 22644 / CIP 104116 / JCM 14847 / LMG 12228 / 1C / PRS 101 / PAO1): rsmC (Q9HVG4)
- Pseudomonas aeruginosa (strain LESB58): rsmC (B7V0H2)
- Pseudomonas aeruginosa (strain UCBPP-PA14): rsmC (Q02G49)
- Pseudomonas entomophila (strain DSM 28517 / CCUG 61470 / CECT 7985 / L48): rsmC (Q1IEU2)
- Pseudomonas fluorescens (strain ATCC BAA-477 / NRRL B-23932 / Pf-5): rsmC (Q4K6D2)
- Pseudomonas fluorescens (strain Pf0-1): rsmC (Q3K705)
- Pseudomonas paraeruginosa (strain DSM 24068 / PA7) (Pseudomonas aeruginosa (strain PA7)): rsmC (A6VC20)
- Pseudomonas putida (strain ATCC 47054 / DSM 6125 / CFBP 8728 / NCIMB 11950 / KT2440): rsmC (Q88PT7)
- Pseudomonas putida (strain ATCC 700007 / DSM 6899 / JCM 31910 / BCRC 17059 / LMG 24140 / F1): rsmC (A5VYJ3)
- Pseudomonas putida (strain GB-1): rsmC (B0KNH3)
- Pseudomonas putida (strain W619): rsmC (B1JEN3)
- Pseudomonas savastanoi pv. phaseolicola (strain 1448A / Race 6) (Pseudomonas syringae pv. phaseolicola (strain 1448A / Race 6)): rsmC (Q48MR4)
- Pseudomonas syringae pv. syringae (strain B728a): rsmC (Q4ZXT0)
- Pseudomonas syringae pv. tomato (strain ATCC BAA-871 / DC3000): rsmC (Q887Y4)
- Psychromonas ingrahamii (strain DSM 17664 / CCUG 51855 / 37): rsmC (A1SZ19)
- Salmonella agona (strain SL483): rsmC (B5F512)
- Salmonella arizonae (strain ATCC BAA-731 / CDC346-86 / RSK2980): rsmC (A9MRB9)
- Salmonella choleraesuis (strain SC-B67): rsmC (Q57G51)
- Salmonella dublin (strain CT_02021853): rsmC (B5FTB3)
- Salmonella enteritidis PT4 (strain P125109): rsmC (B5R2I6)
- Salmonella gallinarum (strain 287/91 / NCTC 13346): rsmC (B5R9T9)
- Salmonella heidelberg (strain SL476): rsmC (B4TGY8)
- Salmonella newport (strain SL254): rsmC (B4T4F9)
- Salmonella paratyphi A (strain AKU_12601): rsmC (B5BL07)
- Salmonella paratyphi A (strain ATCC 9150 / SARB42): rsmC (Q5PK16)
- Salmonella paratyphi B (strain ATCC BAA-1250 / SPB7): rsmC (A9N7C4)
- Salmonella schwarzengrund (strain CVM19633): rsmC (B4TU29)
- Salmonella typhi: rsmC (Q8Z0V2)
- Salmonella typhimurium (strain LT2 / SGSC1412 / ATCC 700720): rsmC (Q8ZJW6)
- Serratia proteamaculans (strain 568): rsmC (A8G9G5)
- Shewanella amazonensis (strain ATCC BAA-1098 / SB2B): rsmC (A1S321)
- Shewanella baltica (strain OS155 / ATCC BAA-1091): rsmC (A3D8E4)
- Shewanella baltica (strain OS185): rsmC (A6WJH4)
- Shewanella baltica (strain OS195): rsmC (A9L1V0)
- Shewanella denitrificans (strain OS217 / ATCC BAA-1090 / DSM 15013): rsmC (Q12JX1)
- Shewanella frigidimarina (strain NCIMB 400): rsmC (Q088B4)
- Shewanella halifaxensis (strain HAW-EB4): rsmC (B0TSU8)
- Shewanella loihica (strain ATCC BAA-1088 / PV-4): rsmC (A3QHZ8)
- Shewanella oneidensis (strain ATCC 700550 / JCM 31522 / CIP 106686 / LMG 19005 / NCIMB 14063 / MR-1): rsmC (Q8EIL1)
- Shewanella pealeana (strain ATCC 700345 / ANG-SQ1): rsmC (A8H038)
- Shewanella piezotolerans (strain WP3 / JCM 13877): rsmC (B8CUC9)
- Shewanella putrefaciens (strain CN-32 / ATCC BAA-453): rsmC (A4YA93)
- Shewanella sediminis (strain HAW-EB3): rsmC (A8G0F9)
- Shewanella sp. (strain ANA-3): rsmC (A0L0V1)
- Shewanella sp. (strain MR-4): rsmC (Q0HMF0)
- Shewanella sp. (strain MR-7): rsmC (Q0HRD8)
- Shewanella sp. (strain W3-18-1): rsmC (A1RG35)
- Shewanella woodyi (strain ATCC 51908 / MS32): rsmC (B1KHR8)
- Shigella boydii serotype 18 (strain CDC 3083-94 / BS512): rsmC (B2TZQ2)
- Shigella boydii serotype 4 (strain Sb227): rsmC (Q31SW8)
- Shigella dysenteriae serotype 1 (strain Sd197): rsmC (Q327M6)
- Shigella flexneri: rsmC (Q820Z6)
- Shigella flexneri serotype 5b (strain 8401): rsmC (Q0SX40)
- Shigella sonnei (strain Ss046): rsmC (Q3YU23)
- Sodalis glossinidius (strain morsitans): rsmC (Q2NW11)
- Stutzerimonas stutzeri (strain A1501) (Pseudomonas stutzeri): rsmC (A4VIL0)
- Vibrio campbellii (strain ATCC BAA-1116): rsmC (A7MUT5)
- Vibrio cholerae serotype O1 (strain ATCC 39315 / El Tor Inaba N16961): rsmC (Q9KUA0)
- Vibrio cholerae serotype O1 (strain ATCC 39541 / Classical Ogawa 395 / O395): rsmC (A5F942)
- Vibrio parahaemolyticus serotype O3:K6 (strain RIMD 2210633): rsmC (Q87LY1)
- Vibrio vulnificus (strain CMCP6): rsmC (Q8DBY0)
- Vibrio vulnificus (strain YJ016): rsmC (Q7MHY6)
- Yersinia enterocolitica serotype O:8 / biotype 1B (strain NCTC 13174 / 8081): rsmC (A1JJ89)
- Yersinia pestis: rsmC (Q7CG56)
- Yersinia pestis (strain Pestoides F): rsmC (A4TQK1)
- Yersinia pestis bv. Antiqua (strain Angola): rsmC (A9R058)
- Yersinia pestis bv. Antiqua (strain Antiqua): rsmC (Q1C153)
- Yersinia pestis bv. Antiqua (strain Nepal516): rsmC (Q1CN00)
- Yersinia pseudotuberculosis serotype I (strain IP32953): rsmC (Q66EW9)
- Yersinia pseudotuberculosis serotype IB (strain PB1/+): rsmC (B2K3H9)
- Yersinia pseudotuberculosis serotype O:1b (strain IP 31758): rsmC (A7FMI4)
- Yersinia pseudotuberculosis serotype O:3 (strain YPIII): rsmC (B1JL46)
